Type: phenotype
Organism: Homo sapiens

Curated causal relations that act on it:
1. CCNA1 (Cyclin-A1) up-regulates [this phenotype] (indirect).
  Evidence (PMID 15829981): Cyclin A1 contributes to G1 to S cell cycle progression in somatic cells. Cyclin A1 overexpression enhances S phase entry consistent with an oncogenic function. Finally, cyclin A1 might be a therapeutic target since its silencing inhibited leukemia cell growth.
2. ELK1 (ETS domain-containing protein Elk-1) up-regulates [this phenotype] (indirect).
  Evidence (PMID 23426362; Homo sapiens): AR required ELK1 to up-regulate a major subset of its target genes that was strongly and primarily enriched for cell growth functions
3. GLI1 (Transcription activator GLI1) up-regulates [this phenotype] (indirect).
  Evidence (PMID 3563490; Homo sapiens): The gli gene is a member of a select group of cellular genes that are genetically altered in primary human tumors.
4. OPTN (Optineurin) up-regulates [this phenotype] (indirect).
  Evidence (PMID 22194658; Mus musculus, RGC-5 cell; same result in PC12 cell): SiRNA effectively downregulated optineurin expression in RGC-5 and PC12 stable transfected cells. Optineurin siRNA significantly inhibited cell growth and increased apoptosis in RGC-5 and PC12 cells. Microarray analysis identified 112 differentially expressed genes in optineurin siRNA transfected RGC-5 cells. Quantitative real-time PCR and western blot confirmed that the expression of brain-derived neurotrophic factor (Bdnf), neurotrophin-3(Ntf3), synaptosomal-associated protein 25(Snap25), and neurofilament, light polypeptide(Nefl) was significantly downregulated in RGC-5 and PC12 cells transfected with optineurin siRNA.
5. STAT3 (Signal transducer and activator of transcription 3) up-regulates [this phenotype] (indirect).
  Evidence (PMID 11426647; Mus musculus): Constitutive activation of Stat3 signaling is accompanied by upregulation of cyclin D1, c-Myc, and Bcl-x, changes consistent with subversion of normal cellular growth and survival control mechanisms.
6. mTORC1 (complex: MTOR, RPTOR, DEPTOR, AKT1S1, MLST8) up-regulates [this phenotype] (indirect).
  Evidence (PMID 23863160; Homo sapiens): Cellular energy and nutrient status will dictate whether mTORC1 takes over and drives cell growth or conversely whether AMPK becomes active once again to drive consecutive waves of autophagy thorough ULK1.
7. SPRY4 (Protein sprouty homolog 4) down-regulates [this phenotype] (indirect).
  Evidence (PMID 20501643; Homo sapiens, NCI-H157 cell): These results demonstrate that Spry4 expression reduces cell growth and anchorage-independent growth, two key characteristics of transformed cells.

Regulated entity: Cell_growth
Identifier: SIGNOR-PH33